NADPH-dependent methylglyoxal reductase (GRE2, UniProt Q12068)

Organism: Saccharomyces cerevisiae S288C
EC: 1.1.1.283; 1.1.1.265

Function
Catalyzes the irreversible reduction of the cytotoxic compound methylglyoxal (MG) to (S)-lactaldehyde as an alternative to detoxification of MG by glyoxalase I GLO1. MG is synthesized via a bypath of glycolysis from dihydroxyacetone phosphate and is believed to play a role in cell cycle regulation and stress adaptation. Also catalyzes the reduction of isovaleraldehyde to isoamylalcohol. Acts as a suppressor of isoamylalcohol-induced filamentation by modulating the levels of isovaleraldehyde, the signal to which cells respond by filamentation. Also involved in ergosterol metabolism.

Reactions catalysed
Lactaldehyde + NADP <=> Pyruvaldehyde + NADP + Hydrogen Ion